SBML model, repository sybila/bn-ck-analysis: Yeast Apoptosis (part 1 of 2)

Publication: PMID 23233838

Programmed cell death (PCD) is an essential cellular mechanism that is evolutionary conserved, mediated through various pathways and acts by integrating different stimuli. Many diseases such as neurodegenerative diseases and cancers are found to be caused by, or associated with, regulations in the cell death pathways. Yeast Saccharomyces cerevisiae, is a unicellular eukaryotic organism that shares with human cells components and pathways of the PCD and is therefore used as a model organism. Boolean modeling is becoming promising approach to capture qualitative behavior and describe essential properties of such complex networks. Here we present large literature-based and to our knowledge first Boolean model that combines pathways leading to apoptosis (a type of PCD) in yeast. Analysis of the yeast model confirmed experimental findings of anti-apoptotic role of Bir1p and pro-apoptotic role of Stm1p and revealed activation of the stress protein kinase Hog proposing the maximal level of activation upon heat stress. In addition we extended the yeast model and created an in silico humanized yeast in which human pro- and anti-apoptotic regulators Bcl-2 family and Valosin-contain protein (VCP) are included in the model. We showed that accumulation of Bax in silico humanized yeast shows apoptotic markers and that VCP is essential target of Akt Signaling. The presented Boolean model provides comprehensive description of yeast apoptosis network behavior. Extended model of humanized yeast gives new insights of how complex human disease like neurodegeneration can initially be tested.

Compartments: extracellular; cytosol

Species
- CU2: symbol S_1; in extracellular; fixed. Copper ion
- Heat: symbol S_5; in extracellular; fixed
- CPR3: symbol S_8; in extracellular; fixed
- Mating: symbol S_18; in extracellular; fixed. Mating pheromone (external species)
- MG2: symbol S_29; in extracellular; fixed
- Stress: symbol S_33; in extracellular; fixed
- Salt: symbol S_45; in extracellular; fixed
- HK: symbol S_55; in extracellular; fixed
- RedActinDyn: symbol S_56; in extracellular; fixed
- Adozelesin: symbol S_58; in extracellular; fixed. Drug input (external species)
- AceticAcid: symbol S_61; in extracellular; fixed. Chemical input (external species)
- AbnormalTelomer: symbol S_70; in extracellular; fixed. Abnormal telomerase (external species)
- H2O2: symbol S_71; in extracellular; fixed. Hydroxide peroxide
- AdenylateCyclase: symbol S_2; in cytosol; initial 0; levels 0-1. Lyase enzyme
- MSN2-4: symbol S_3; in cytosol; initial 0; levels 0-1. Multicopy suppressor of SNF1 mutation
- SDP1: symbol S_4; in cytosol; initial 0; levels 0-1. Stress-inducible dual specificity phosphatase UniProt AccessionID: P40479
- Apoptosis: symbol S_6; in cytosol; initial 0; levels 0-1. Cell death
- MT-Frag: symbol S_7; in cytosol; initial 0; levels 0-1. Mitochondria fragmentation
- RAS2: symbol S_9; in cytosol; initial 0; levels 0-1. Homologous to RAS proto-oncogene UniProt AccessionID: P01120
- FVY10: symbol S_10; in cytosol; initial 0; levels 0-1. Function required for yeast viability UniProt AccessionID: P40492
- KAP123: symbol S_11; in cytosol; initial 0; levels 0-1. KaryoPherin UniProt AccessionID: P40069
- TOR1: symbol S_12; in cytosol; initial 0; levels 0-1. Target of rapamycin UniProt AccessionID: P35169
- HOG1-Dep: symbol S_13; in cytosol; initial 0; levels 0-1. HOG1 dependent genes UniProt AccessionID: P32485
- MDV1: symbol S_14; in cytosol; initial 0; levels 0-1. Mitochondrial Division UniProt AccessionID: P47025
- NDI1: symbol S_15; in cytosol; initial 0; levels 0-1. NADH dehydrogenase internal UniProt AccessionID: P32340
- FIS1: symbol S_16; in cytosol; initial 0; levels 0-1. Mitochondrial Fission UniProt AccessionID: P40515
- SOD1: symbol S_17; in cytosol; initial 0; levels 0-1. Superoxide dismutase Uniprot AccessionID: P00445
- NUC1-MT: symbol S_19; in cytosol; initial 0; levels 0-1. Nuclease 1 in mitochondria UniProt AccessionID: P08466
- CDC48: symbol S_20; in cytosol; initial 0; levels 0-1. Cell division cycle UniProt AccessionID: P25694
- CytC-MT: symbol S_21; in cytosol; initial 0; levels 0-1. CytochromC in mitochondria UniProt AccessionID: P07143
- CytC-CYT: symbol S_22; in cytosol; initial 0; levels 0-1. CytochromC in cytososl UniProt AccessionID: P08574
- Tat-D: symbol S_23; in cytosol; initial 0; levels 0-1. 3' >> 5' exonuclease and endonuclease UniProt AccessionID: P34220
- RLM1: symbol S_24; in cytosol; initial 0; levels 0-1. Resistance to lethality of MKK1P386 overexpression UniProt AccessionID: A6ZWG2
- STE20-CYT: symbol S_25; in cytosol; initial 0; levels 0-1. Sterile in cytosol UniProt AccessionID: Q03497
- MCD1-MT: symbol S_26; in cytosol; initial 0; levels 0-1. Mitotic chromosome determinant in mitochondria
- STM1-CYT: symbol S_27; in cytosol; initial 0; levels 0-1. Translation initiation factor (TIF3) in cytososl UniProt AccessionID: P39015
- PTP2: symbol S_28; in cytosol; initial 0; levels 0-1. Protein tyrosine phosphatase UniProt AccessionID: P29461
- MAPK: symbol S_30; in cytosol; initial 0; levels 0-1. Map kinase cascade UniProt AccessionID: B3LT78
- STE20-NUC: symbol S_31; in cytosol; initial 0; levels 0-1. Sterile in nucleus UniProt AccessionID: Q03497
- PTP3: symbol S_32; in cytosol; initial 0; levels 0-1. Protein tyrosine phosphatase UniProt AccessionID: P40048
- CDC6: symbol S_34; in cytosol; initial 0; levels 0-1. Cell division Cycle UniProt AccessionID: P09119
- MCD1-NUC: symbol S_35; in cytosol; initial 0; levels 0-1. Mitotic chromosome determinant in nucleus UniProt AccessionID: Q12158
- SRO7: symbol S_36; in cytosol; initial 0; levels 0-1. Suppressor of rho3 UniPro AccessionID: A6ZWS5
- POR1-2: symbol S_37; in cytosol; initial 0; levels 0-1. Porin UniProt AccessionID: P04840, UniProt AccessionID: P40478
- PKA: symbol S_38; in cytosol; initial 0; levels 0-1. Protein kinase A UniProt ID: P12370
- DRE2_TAH18: symbol S_39; in cytosol; initial 0; levels 0-1. Dre2-TAH18 complex
- ROS-CYT: symbol S_40; in cytosol; initial 0; levels 0-1. Reactive oxygen species in cytososl
- AIF1-NUC: symbol S_41; in cytosol; initial 0; levels 0-1. Apoptosis-inducing factor in nucleus UniProt AccessionID: P52923
- MMI1: symbol S_42; in cytosol; initial 0; levels 0-1. Translation machinery associated UniProt AccessionID: P35691
- CAMP: symbol S_43; in cytosol; initial 0; levels 0-1. Cyclic adenosine monophosphate
- SVF1: symbol S_44; in cytosol; initial 0; levels 0-1. Survival factor UniProt AccessionID: Q05515
- EMC4: symbol S_46; in cytosol; initial 0; levels 0-1. ER membrane protein complex UniProt AccessionID: P53073
- SOD2: symbol S_47; in cytosol; initial 0; levels 0-1. Superoxide dismutase Uniprot AccessionID: P00447
- MT-ALT: symbol S_48; in cytosol; initial 0; levels 0-1. Mitochondria alteration
- NMA111-NUC: symbol S_49; in cytosol; initial 0; levels 0-1. Nuclear mediator of apoptosis in nucleus UniProt AccessionID: P53920
- HOG1: symbol S_50; in cytosol; initial 0; levels 0-1. High osmolarity glycerol response UniProt AccessionID: Q03213
- H2B: symbol S_51; in cytosol; initial 0; levels 0-1. Histon 2B
- NMA111-CYT: symbol S_52; in cytosol; initial 0; levels 0-1. Nuclear mediator of apoptosis in cytososl UniProt AccessionID: P53920
- Protosom: symbol S_53; in cytosol; initial 0; levels 0-1. Protosom complex
- ESP1: symbol S_54; in cytosol; initial 0; levels 0-1. Separase protein UniProt AccessionID: Q03018
- DNA-Frag: symbol S_57; in cytosol; initial 0; levels 0-1. DNA fragmentation
- HOS3: symbol S_59; in cytosol; initial 0; levels 0-1. HDA one similar UniProt AccessionID: Q02959
- AIF1-MT: symbol S_60; in cytosol; initial 0; levels 0-1. Apoptosis-inducing factor in mitochondria UniProt AccessionID: P52923
- SLT2: symbol S_62; in cytosol; initial 0; levels 0-1. Syntaxin (SYN8) UniProt AccessionID: Q00772
- BIR1: symbol S_63; in cytosol; initial 0; levels 0-1. Baculoviral IAP repeat-containing protein 1
- STM1-NUC: symbol S_64; in cytosol; initial 0; levels 0-1. Translation initiation factor (TIF3) in nucleus UniProt AccessionID: P39015
- NUC1-NUC: symbol S_65; in cytosol; initial 0; levels 0-1. Nuclease 1 in nucleus UniProt AccessionID: P08466
- DesCyclinCCDK8: symbol S_66; in cytosol; initial 0; levels 0-1. Destruction of cylinC/CDCk8
- RPD3: symbol S_67; in cytosol; initial 0; levels 0-1. Reduced potassium dependency UniProt AccessionID: P32561
- YCA1: symbol S_68; in cytosol; initial 0; levels 0-1. MetaCAspase UniProt AccessionID: Q08601
- ROS-MT: symbol S_69; in cytosol; initial 0; levels 0-1. Reactive oxygen species in mitochondria
- SNO1: symbol S_72; in cytosol; initial 0; levels 0-1. SNZ proximal open reading frame UniProt AccessionID: Q03144
- MEC1: symbol S_73; in cytosol; initial 0; levels 0-1. Mitosis entry checkpoint UniProt AccessionID: P38111

Logical rules
- AdenylateCyclase: level 1 if S_33 = 1 or S_9 = 1; otherwise 0
   inputs: Stress (activates), RAS2 (activates)
   *RAS2 positively regulates Adenylate Cyclase *Stress negatively regulates Adenylate Cyclase
- MSN2-4: level 1 if S_38 = 1; otherwise 0
   inputs: PKA (activates)
   PKA positively regulates MSN2-4.
- SDP1: level 1 if S_3 = 1; otherwise 0
   inputs: MSN2-4 (activates)
   *MSN2-4 positively regulates SDP1
- Apoptosis: level 1 if S_10 = 1 and (not (S_37 = 1) or not (S_63 = 1) or not (S_61 = 1) or not (S_71 = 1)) and not (S_72 = 1) or S_8 = 1 and (not (S_37 = 1) or not (S_63 = 1) or not (S_61 = 1) or not (S_71 = 1) or not (S_10 = 1)) and not (S_72 = 1) or S_57 = 1 and (S_37 = 1 and S_63 = 1 and S_61 = 1 and S_71 = 1 and S_10 = 1 or not (S_37 = 1) or not (S_63 = 1) or not (S_72 = 1) or not (S_61 = 1) or not (S_71 = 1) or not (S_10 = 1)) or S_37 = 1 and (not (S_63 = 1) or not (S_61 = 1) or not (S_71 = 1) or not (S_10 = 1)) and not (S_72 = 1) or S_63 = 1 and not (S_37 = 1) and not (S_72 = 1) and not (S_61 = 1) and not (S_71 = 1) and not (S_10 = 1) or S_1 = 1 and (S_8 = 1 or (not (S_37 = 1) or not (S_63 = 1) or not (S_61 = 1) or not (S_71 = 1)) and not (S_72 = 1) and not (S_10 = 1)) or S_71 = 1 and (not (S_37 = 1) or not (S_63 = 1) or not (S_61 = 1) or not (S_10 = 1)) and not (S_72 = 1) or S_40 = 1 and (not (S_37 = 1) or not (S_63 = 1) or not (S_72 = 1) or not (S_61 = 1) or not (S_71 = 1) or not (S_10 = 1) or S_37 = 1 and S_63 = 1 and S_61 = 1 and S_71 = 1) or S_61 = 1 and (S_63 = 1 and S_72 = 1 and S_10 = 1 and not (S_37 = 1) and not (S_71 = 1) or S_37 = 1 and S_63 = 1 and S_71 = 1 and (not (S_72 = 1) or not (S_10 = 1)) or S_72 = 1 and S_10 = 1 and not (S_63 = 1) and not (S_37 = 1) and not (S_68 = 1) and not (S_71 = 1) and not (S_40 = 1) and not (S_57 = 1) or (not (S_37 = 1) or not (S_63 = 1) or not (S_71 = 1) or not (S_10 = 1)) and not (S_72 = 1)) or S_72 = 1 and ((not (S_37 = 1) or not (S_63 = 1) or not (S_61 = 1) or not (S_71 = 1)) and not (S_10 = 1) or S_71 = 1 and S_10 = 1 and not (S_37 = 1) and not (S_40 = 1) and not (S_57 = 1)) or S_68 = 1 and (not (S_37 = 1) or not (S_63 = 1) or not (S_72 = 1) or not (S_61 = 1) or not (S_71 = 1) or not (S_10 = 1)) and not (S_63 = 1 and S_72 = 1 and S_10 = 1) or not (S_37 = 1 or S_63 = 1 or S_1 = 1 or S_68 = 1 or S_72 = 1 or S_61 = 1 or S_71 = 1 or S_10 = 1 or S_40 = 1 or S_8 = 1 or S_57 = 1); otherwise 0
   inputs: POR1-2 (dual effect), BIR1 (dual effect), CU2 (activates), YCA1 (dual effect), SNO1 (dual effect), AceticAcid (dual effect), H2O2 (dual effect), FVY10 (dual effect), ROS-CYT (dual effect), CPR3 (activates), DNA-Frag (dual effect)
   DNA-Frag positively regulates Apoptosis [1,4]. ROS-CYT positively regulates Apoptosis [1,5].